Target: transmembrane serine protease 2
Class: enzyme
Family: S1: Chymotrypsin
Genes: human TMPRSS2; mouse Tmprss2; rat Tmprss2

Ligands:
Approved drug: camostat (inhibitor, inhibition; pIC50 6.0; human; PMID 27550352)
Approved drug: nafamostat (inhibitor, inhibition; pIC50 7.0; human; PMID 27550352)
I-432 (inhibitor, inhibition; pKi 9.1; human; PMID 27277342)
MM3122 (inhibitor, inhibition; pIC50 9.4; human)
N-0385 (inhibitor, inhibition; pIC50 8.7; human; PMID 35344983)
N-0920 (inhibitor, inhibition; pIC50 9.5; human; PMID 40163818)
compound 5 [PMID: 21741839] (inhibitor, inhibition; pKi 7.7; human; PMID 21741839)
otamixaban (inhibitor, inhibition; pIC50 6.2; human; PMID 34136758)